Reaction: AH2 (MNXM1102421) + 3-Oxo-Delta1-steroid (MNXM728768) = A (MNXM35) + 3-Oxo-5alpha-steroid (MNXM725951)
Not balanced or not checked.
Compounds:
- AH2 (MNXM1102421; seedM:cpd11610)
- 3-Oxo-Delta1-steroid (MNXM728768; keggC:C02941), C19H28O, charge 0, SMILES CC12CCCC1C1CCC3CC(=O)C=CC3(C)C1CC2
- A (MNXM35; chebi:13193), H4*, charge 0, SMILES [H][*]([H])([H])[H]
- 3-Oxo-5alpha-steroid (MNXM725951; keggC:C02940), C19H30O, charge 0, SMILES CC12CCCC1C1CC[C@H]3CC(=O)CCC3(C)C1CC2

The same reaction in each source database:
- ModelSEED: 3-Oxo-5alpha-steroid + A = 3-Oxo-delta1-steroid + AH2

Names: 3-Oxosteroid:(acceptor) delta1-oxidoreductase; R03748; 3-oxosteroid 1-dehydrogenase
EC numbers: 1.3.99.4 (3-oxosteroid 1-dehydrogenase)
Source identifiers: ModelSEED rxn15424
MetaNetX MNXR173349
